L-glutamate metabolism in Drosophila melanogaster (Fruit fly)

Class: Amino-acid metabolism

Member: Glutamine synthetase 1, mitochondrial, gene Gs1, UniProt P20477, EC 6.3.1.2
  L-glutamate + NH4(+) + ATP = L-glutamine + ADP + phosphate + H(+) [RHEA:16169] PMID:1969491, PMID:2897195, PMID:31941072, PMID:6190476
  Cofactors: Mg(2+)
  Location: Mitochondrion
  Function: Glutamine synthetase, a component of the Glutamate-Glutamine Cycle (GGC) (PubMed:31941072). May also indirectly stimulate production of asparagine from aspartic acid (PubMed:31941072). May be involved in glutamine induced megamitochondrial formation in response to stress conditions (PubMed:19755423). Promotes cell survival by promoting autophagy (PubMed:31941072). Plays an essential role during embryogenesis, probably as a source of L-glutamine for downstream biosynthetic pathways (PubMed:8937983).
  Evidence for the pathway: curator inference (PMID:31941072)
Member: Glutamine synthetase 2, cytoplasmic, gene Gs2, UniProt P20478, EC 6.3.1.2
  L-glutamate + NH4(+) + ATP = L-glutamine + ADP + phosphate + H(+) [RHEA:16169] PMID:1969491, PMID:2897195
  Cofactors: Mg(2+)
  Location: Cytoplasm
  Evidence for the pathway: by similarity
